MNXR120788: phenolphthiocerol/phthiocerol/phthiodiolone dimycocerosyl transferase

Reaction: a phthiodiolone + 2 a tetramethylated mycocerosyl-[mycocerosic acid synthase] = a dimycocerosyl phthiodiolone + 2 a holo-[mycocerosic acid synthase]
Mass and charge balanced.
Compounds:
- a phthiodiolone (MNXM163724; metacycM:Phthiodiolones), C26H50O3*2, charge 0, SMILES [*]CCCCCCCCCCCCCCC[C@@H](O)C[C@H](O)CCCC[C@H](C)C(=O)C[*]
- a tetramethylated mycocerosyl-[mycocerosic acid synthase] (MNXM166830; metacycM:Tetramethylated-mycocerosyl-MAS), C39H72N3O9PS*3, charge -1, SMILES [*]CCCCCCCCCCCCC[C@@H](C)C[C@@H](C)C[C@@H](C)C[C@@H](C)C(=O)SCCNC(=O)CCNC(=O)[C@H](O)C(C)(C)COP(=O)([O-])OC[C@H](N[*])C([*])=O
- a dimycocerosyl phthiodiolone (MNXM166782; metacycM:CPD-18651), C76H144O5*4, charge 0, SMILES [*]CCCCCCCCCCCCCCC[C@H](C[C@@H](CCCC[C@H](C)C(=O)C[*])OC(=O)[C@H](C)C[C@H](C)C[C@H](C)C[C@H](C)CCCCCCCCCCCCC[*])OC(=O)[C@H](C)C[C@H](C)C[C@H](C)C[C@H](C)CCCCCCCCCCCCC[*]
- a holo-[mycocerosic acid synthase] (MNXM62610; metacycM:MAS), C14H25N3O8PS*2, charge -1, SMILES [*]N[C@@H](COP(=O)([O-])OCC(C)(C)[C@@H](O)C(=O)NCCC(=O)NCCS)C([*])=O
EC numbers: 2.3.1.282 (phenolphthiocerol/phthiocerol/phthiodiolone dimycocerosyl transferase)

The same reaction in each source database:
- MetaCyc RXN-17260: a phthiodiolone + 2 a tetramethylated mycocerosyl-[mycocerosic acid synthase] => a dimycocerosyl phthiodiolone + 2 a holo-[mycocerosic acid synthase]
